EC 6.3.1.18: gamma-glutamylanilide synthase

Reaction catalysed:
- aniline + L-glutamate + ATP = N(5)-phenyl-L-glutamine + ADP + phosphate
Comments:
- The enzyme, characterized from the bacterium Acinetobacter sp. YAA, catalyzes the first step in the degradation of aniline.
- It can also accept chlorinated and methylated forms of aniline, preferrably in the o- and p-positions.
Class: Ligases (EC 6.-.-.-) > Forming carbon-nitrogen bonds (EC 6.3.-.-) > Acid--ammonia (or amine) ligases (amide synthases) (EC 6.3.1.-)
Rhea reactions: aniline + L-glutamate + ATP = N(5)-phenyl-L-glutamine + ADP + phosphate (RHEA:41648)

Swiss-Prot proteins (1 in 1 organisms):
- Acinetobacter sp: atdA1 (Q44249)
